Pathway figure: Importance of Wnt/miRNA network in the regulation of cancer stem-like cells
Paper: Wnt-signalling pathways and microRNAs network in carcinogenesis: experimental and bioinformatics approaches. Emenike K. Onyido, et al. Mol Cancer. 2016;15(1):56. PMC5010773, F2
Candidate Homo sapiens genes, from OCR of the figure and alias matching: WNT6, WNT1, WNT2, WNT7A, WNT7B, WNT3A, WNT8A, WNT2B, WNT5A, WNT16, WNT4, WNT8B, WNT10B, WNT10A, WNT5B, WNT9A, WNT3, WNT9B, WNT11

Caption: Importance of Wnt/miRNA network in the regulation of cancer stem-like cells. The Wnt-signalling (canonical & non-canonical) pathway governs the activity of some stem cell-specific miRNAs which plays crucial roles in tumour initiation and development. Aberrant Wnt-signalling could activate oncogenic miRNA expression which in-turn enhances the self-renewal potential of CSCs with subsequent expansion of the CSC pool which gives rise to cancer cells that possess self-renewing ability, resistance to drug therapy and ability to instigate new tumour growth
